Pathway figure: Schematic of the metabolic defects in amino acid biosynthesis of Dehalobacter sp
Paper: Sister Dehalobacter Genomes Reveal Specialization in Organohalide Respiration and Recent Strain Differentiation Likely Driven by Chlorinated Substrates. Shuiquan Tang, et al. Front Microbiol. 2016;7:100. PMC4751268, F6
Text mining of the figure suggests these Homo sapiens genes: TCEA1

Caption: Schematic of the metabolic defects in amino acid biosynthesis of Dehalobacter sp. strain CF inferred from genome annotation. THF, tetrahydrofolate; 5,10-MTHF, 5,10- methylene-tetrahydrofolate. A red X on a pathway means the gene encoding the enzyme was not found. The Figure shows that either glycine, cysteine, or serine is needed because all other routes for serine biosynthesis are missing.
